Pathway figure: Several molecular features in the cell body of an oxidatively stressed neuron
Paper: Molecular Mechanisms of the Conjugated α,β-Unsaturated Carbonyl Derivatives: Relevance to Neurotoxicity and Neurodegenerative Diseases. Richard M. LoPachin, et al. Toxicol Sci. 2008 Aug;104(2):235-249. PMC2734294, FIG. 3
Automatic matches of the figure's words to Homo sapiens gene names (unchecked): 107966124, KEAP1, NQO1

Caption: (A) Several molecular features in the cell body of an oxidatively stressed neuron. Acrolein and HNE are endogenous by-products of membrane lipid peroxidation that develop as a consequence of oxidative stress (a). These type-2 alkenes can form adducts with key sulfhydryl groups of the Keap1–Nrf2 complex (b). This promotes dissociation of this complex and subsequent nuclear translocation of Nrf2 that specifically targets genes with ARE or EpRE, within their promoter regions. These genes encode a subset of drug metabolizing enzymes such as glutathione S-transferases (GST) and NAD(P)H-quinone oxidoreductase 1 (NQO1) and antioxidant molecules such as heme oxygenase 1 (HO-1) and thioredoxin. The detoxifying and antioxidative stress enzymes/proteins generated by the Keap1–Nrf2 pathway offer nerve cell protection from electrophilic attack. The relatively fast turnover of resident proteins also works in favor of the nerve cell body (c), because adducted and dysfunctional proteins can be quickly replaced and the operation of neuroprocesses maintained. (B) The possible toxicological events initiated by oxidative stress (a) in the nerve terminal. Thus, although protein adduction begins in the cell body (A) and progresses during axonal anterograde transport, adduction continues at the nerve terminal and results in a relatively large pool of adducted, dysfunctional proteins (b). These abnormal proteins participate in broad presynaptic functions; for example, neurotransmitter uptake, release and storage. Because turnover is relatively slow at the nerve terminal (b), protein adducts are replaced slowly and, therefore, accumulate. The build-up of functionally compromised proteins produces a progressive, cumulative neurotoxicity. Nerve terminals are also susceptible to electrophilic attack because, in the absence of transcriptional/translational capacity, an ARE/EpRE-type reaction cannot be initiated (c). Finally, many of the adducted cysteine sites are NO acceptors and, as a consequence, irreversible type-2 alkene adduction disrupts transient and spatially precise NO signaling. Nerve terminals are highly vulnerable to such disruption, because NO signaling modulates numerous critical presynaptic processes involved in neurotransmission; for example, the synaptic vesicle cycle (d). Decreased neurotransmission will disrupt regional neural circuits and higher order networks, which might be responsible for the difficulties in declarative memory that characterize AD (; ; ). The peroxidation-based electrophile burdens in both nerve terminal and cell body are additive to preexisting type-2 alkene backgrounds that result from lifetime environmental exposure; for example, through food—symbolized by the French fries; through ambient/occupational exposure—symbolized by the industrial plant.
